A KEGG module

[Reaction steps]
(1) Sulfur-carrier protein => Adenylyl-[sulfur-carrier protein]. Sulfur-carrier protein + ATP <=> Adenylyl-[sulfur-carrier protein] + Diphosphate (R07459, EC 2.7.7.73, 2.7.7.80); catalysed by sulfur carrier protein ThiS adenylyltransferase (thiF, K03148). Genes: E. coli thiF.
(2) Adenylyl-[sulfur-carrier protein] => Thiocarboxy-[sulfur-carrier protein]. [Enzyme]-S-sulfanylcysteine + Adenylyl-[sulfur-carrier protein] + Reduced acceptor <=> AMP + Thiocarboxy-[sulfur-carrier protein] + [Enzyme]-cysteine + Acceptor (R07461, EC 2.8.1.11, 2.8.1.4); catalysed by tRNA uracil 4-sulfurtransferase (thiI, K03151). Genes: E. coli thiI.
(3) New starting compound: L-Tyrosine => Iminoglycine. L-Tyrosine + S-Adenosyl-L-methionine + Reduced acceptor <=> Iminoglycine + 4-Cresol + 5'-Deoxyadenosine + L-Methionine + Acceptor (R10246, EC 4.1.99.19); catalysed by 2-iminoacetate synthase (thiH, K03150). Genes: E. coli thiH.
(4) 1-Deoxy-D-xylulose 5-phosphate + Iminoglycine + Thiocarboxy-[sulfur-carrier protein] => 2-[(2R,5Z)-2-Carboxy-4-methylthiazol-5(2H)-ylidene]ethyl phosphate. 1-Deoxy-D-xylulose 5-phosphate + Iminoglycine + Thiocarboxy-[sulfur-carrier protein] <=> 2-[(2R,5Z)-2-Carboxy-4-methylthiazol-5(2H)-ylidene]ethyl phosphate + Sulfur-carrier protein + 2 H2O (R10247, EC 2.8.1.10); catalysed by thiazole synthase (thiG, K03149). Genes: E. coli thiG.
(5) 2-[(2R,5Z)-2-Carboxy-4-methylthiazol-5(2H)-ylidene]ethyl phosphate => 2-(2-Carboxy-4-methylthiazol-5-yl)ethyl phosphate. 2-[(2R,5Z)-2-Carboxy-4-methylthiazol-5(2H)-ylidene]ethyl phosphate <=> 2-(2-Carboxy-4-methylthiazol-5-yl)ethyl phosphate (R09977, EC 5.3.99.10).
(6) New starting compound: Aminoimidazole ribotide => 4-Amino-2-methyl-5-(phosphooxymethyl)pyrimidine. Aminoimidazole ribotide + S-Adenosyl-L-methionine <=> 4-Amino-2-methyl-5-(phosphooxymethyl)pyrimidine + 5'-Deoxyadenosine + L-Methionine + Formate + CO (R03472, EC 4.1.99.17); catalysed by phosphomethylpyrimidine synthase (thiC, K03147). Genes: Arabidopsis THIC; E. coli thiC.
(7) 4-Amino-2-methyl-5-(phosphooxymethyl)pyrimidine => 4-Amino-5-hydroxymethyl-2-methylpyrimidine diphosphate. ATP + 4-Amino-2-methyl-5-(phosphooxymethyl)pyrimidine <=> ADP + 4-Amino-5-hydroxymethyl-2-methylpyrimidine diphosphate (R04509, EC 2.7.4.7); catalysed by hydroxymethylpyrimidine/phosphomethylpyrimidine kinase (thiD, K00941), hydroxymethylpyrimidine kinase / phosphomethylpyrimidine kinase / thiamine-phosphate diphosphorylase (thiDE, K14153), hydroxymethylpyrimidine kinase / phosphomethylpyrimidine kinase / thiamine-phosphate diphosphorylase (thiDN, K21219). Genes: Arabidopsis TH1; E. coli thiD.
(8) 4-Amino-5-hydroxymethyl-2-methylpyrimidine diphosphate + 2-(2-Carboxy-4-methylthiazol-5-yl)ethyl phosphate => Thiamin monophosphate. 4-Amino-5-hydroxymethyl-2-methylpyrimidine diphosphate + 2-(2-Carboxy-4-methylthiazol-5-yl)ethyl phosphate <=> Thiamin monophosphate + Diphosphate + CO2 (R10712, EC 2.5.1.3); catalysed by thiamine-phosphate pyrophosphorylase (thiE, K00788), hydroxymethylpyrimidine kinase / phosphomethylpyrimidine kinase / thiamine-phosphate diphosphorylase (thiDE, K14153), hydroxymethylpyrimidine kinase / phosphomethylpyrimidine kinase / thiamine-phosphate diphosphorylase (thiDN, K21219). Genes: Arabidopsis TH1; E. coli thiE.
(9) Thiamin monophosphate => Thiamin diphosphate. ATP + Thiamin monophosphate <=> ADP + Thiamin diphosphate (R00617, EC 2.7.4.16); catalysed by thiamine-monophosphate kinase (thiL, K00946). Genes: E. coli thiL.

[Required orthologs, block by block]
(1) complex of sulfur carrier protein ThiS adenylyltransferase (thiF, K03148) + sulfur carrier protein (thiS, K03154)
(2) tRNA uracil 4-sulfurtransferase (thiI, K03151)
(3) 2-iminoacetate synthase (thiH, K03150)
(4) thiazole synthase (thiG, K03149)
(5) phosphomethylpyrimidine synthase (thiC, K03147)
(6) [hydroxymethylpyrimidine/phosphomethylpyrimidine kinase (thiD, K00941), then thiamine-phosphate pyrophosphorylase (thiE, K00788)] or hydroxymethylpyrimidine kinase / phosphomethylpyrimidine kinase / thiamine-phosphate diphosphorylase (thiDE, K14153) or hydroxymethylpyrimidine kinase / phosphomethylpyrimidine kinase / thiamine-phosphate diphosphorylase (thiDN, K21219)
(7) thiamine-monophosphate kinase (thiL, K00946)

[Logical definition]
K03148+K03154 K03151 K03150 K03149 K03147 ((K00941 K00788),K14153,K21219) K00946

[Organisms with the complete set]
* 754 genomes: Bacteria 747, Archaea 5, Other 2
* Including Escherichia coli K-12 MG1655

This module is Thiamine biosynthesis, prokaryotes, AIR (+ DXP/tyrosine) => TMP/TPP.
KEGG module M00127
Class: Pathway modules > Metabolism of cofactors and vitamins > Cofactor and vitamin metabolism

[Pathways]
* Thiamine metabolism (map00730)
* Metabolic pathways (map01100)
* Biosynthesis of cofactors (map01240)

[References]
* Begley TP et al. Thiamin biosynthesis in prokaryotes. Arch Microbiol 171:293-300 (1999) doi:10.1007/s002030050713
* Jurgenson CT et al. The structural and biochemical foundations of thiamin biosynthesis. Annu Rev Biochem 78:569-603 (2009) doi:10.1146/annurev.biochem.78.072407.102340
